Neural tube closure: cellular, molecular and biomechanical mechanisms
Neural tube closure: cellular, molecular and biomechanical mechanisms. Evanthia Nikolopoulou, et al. Development. 2017 Feb 15;144(4):552-566. PMC5325323, F3

A number of mechanisms involved in neural tube closure (NTC) are depicted. (1) Transcriptional regulation: Grhl2 (grainyhead-like 2) regulates the expression of E-cadherin and Cldn4 (claudin 4) in non-neural ectoderm (NNE) cells during mouse cranial neurulation. (2) Protrusions: NNE cells display Rac1-dependent protrusions that make the first contact during neural fold (NF) fusion in the mouse spinal region. (3) Proteases: a pathway involving membrane-bound serine proteases (e.g. protease-activated receptor 2, Par2) is active in NNE cells. (4) Interkinetic nuclear migration (IKNM): nuclei migrate apically to divide, with daughter nuclei returning to a basal position for S phase. As neuroepithelial cell cycles are not synchronized, the neural plate (NP) is a pseudostratified epithelium. (5) Dorsolateral hinge point (DLHP) regulation: the formation of DLHPs is regulated by antagonistic interactions between bone morphogenetic protein 2 (BMP2), sonic hedgehog (Shh) and Noggin. (6) BMP and transforming growth factor (TGF) signalling: active BMP (detected by pSMAD1/5/8) and TGFβ (detected by pSMAD2/3) signalling are found along the neural ectoderm (NE) in a cell-cycle dependent manner. Antagonism between the pathways is important for the formation of the median hinge point (MHP) in chick midbrain, by affecting the localization of apical (e.g. PAR3) or basolateral (e.g. lethal giant larva; LGL) junctional proteins. (7) Planar polarized actomyosin contraction: planar cell polarity (PCP)-controlled apical constriction (actin fibres in red) causes bending along the mediolateral axis in the cranial neural tube of the chick. Basal nuclear localization causes wedge-shaped cells in the midline NP of both chick and mouse embryos. (8) Actomyosin turnover and extracellular matrix (ECM): the assembly and disassembly of apical actin filaments is under ROCK/RhoA regulation. ECM proteins (e.g. fibronectin, perlecan, glypican 4) and their receptors (e.g. integrins) affect NTC.

Candidate Homo sapiens genes, from OCR of the figure and alias matching: CLDN4, GRHL2, CDH1, RAC1, BMP2, SHH, HP, SMAD5, SMAD1, RHOA
Candidate Mus musculus genes, from OCR of the figure and alias matching: Cldn4, Grhl2, Cdh1, Rac1, Par2, Bmp2, Shh, Hp, Par3, Smad5, Smad1, Rhoa, lgl, Smad2, Smad3
